EC 3.2.1.35: hyaluronoglucosaminidase (BRENDA) (part 2 of 10)
Reaction: hyaluronic acid hexasaccharide + H2O = hyaluronic acid disaccharide + hyaluronic acid tetrasaccharide

Reaction and mechanism:
- hyaluronic acid hexasaccharide + H2O = hyaluronic acid disaccharide + hyaluronic acid tetrasaccharide (also hydrolyses 1,4-beta-D-glycosidic linkages between N-acetyl-galactosamine or N-acetylgalactosamine sulfate and glucuronic acid in chondroitin, chondroitin 4- and 6-sulfates, and dermatan); Homo sapiens, Bos taurus, Oryctolagus cuniculus, Mus musculus, Xenopus laevis [Toida 1999, Takahashi 2003, Ling 2003, Maingonnat 2003, Reitinger 2001]
- hyaluronic acid hexasaccharide + H2O = hyaluronic acid disaccharide + hyaluronic acid tetrasaccharide (endoglycosidase with exoglycosidase activity); Agkistrodon contortrix contortrix [Kudo 2001]
- hyaluronic acid hexasaccharide + H2O = hyaluronic acid disaccharide + hyaluronic acid tetrasaccharide (enzyme is a beta-1,4-glucosidase, substrate binding groove, enzyme-substrate complex structure, catalytic groups and reaction mechanism); Apis mellifera [Markovic-Housley 2000]
- hyaluronic acid hexasaccharide + H2O = hyaluronic acid disaccharide + hyaluronic acid tetrasaccharide (hydrolase mechanism); Bos taurus [Okorukwu 2003]
- hyaluronic acid hexasaccharide + H2O = hyaluronic acid disaccharide + hyaluronic acid tetrasaccharide (reaction mechanism and three-dimensional structure); Mus musculus [Stern 2006]
- hyaluronic acid hexasaccharide + H2O = hyaluronic acid disaccharide + hyaluronic acid tetrasaccharide (reaction mechanism and three-dimensional structure, catalytic residue is Glu113, substrate positioning residues, overview); Apis mellifera [Stern 2006]
- hyaluronic acid hexasaccharide + H2O = hyaluronic acid disaccharide + hyaluronic acid tetrasaccharide (reaction mechanism and three-dimensional structure, catalytic residue is Glu149, substrate positioning residues, overview); Bos taurus [Stern 2006]
- hyaluronic acid hexasaccharide + H2O = hyaluronic acid disaccharide + hyaluronic acid tetrasaccharide (reaction mechanism and three-dimensional structure, catalytic residues of isozymes Hyal1-Hyal4 are Glu131, Glu135, Glu129, and Glu147, respectively, substrate positioning residues, active site structure of isozymes, overview); Homo sapiens [Stern 2006]
- hyaluronic acid hexasaccharide + H2O = hyaluronic acid disaccharide + hyaluronic acid tetrasaccharide (specifically hydrolyses 1,4-beta-D-glycosidic linkages, reaction mechanism, simulation of product formation process, active site); Bos taurus [Nakatani 2002]
- hyaluronic acid hexasaccharide + H2O = hyaluronic acid disaccharide + hyaluronic acid tetrasaccharide (the enzyme contains four hyaluronan binding sites [B(X)7B]); Synanceia horrida [Ng 2005]

Natural substrates and products:
- CD44-mediated specific role of certain populations of testicular enzyme in the induction of angiogenesis; Mus musculus [Rahmanian 2002]
- HPH-20 or SPAM1, sperm adhesion molecule 1, is a bifunctional enzyme, which is also an adhesion molecule with binding properties to the cumulus mass surrounding the ovum; Homo sapiens [Stern 2006]
- Hyal 1 is expressed in airway epithelium and may operate in a coordinated fashion to depolymerize hyaluronan during inflammation associated with up-regulation of TNF-alpha and IL-1beta, such as allergen-induced asmatic responses; Homo sapiens [Monzon 2008]
- Hyal 2 is expressed in airway epithelium and may operate in a coordinated fashion to depolymerize hyaluronan during inflammation associated with up-regulation of TNF-alpha and IL-1beta, such as allergen-induced asmatic responses; Homo sapiens [Monzon 2008]
- Hyal 3 is expressed in airway epithelium and may operate in a coordinated fashion to depolymerize hyaluronan during inflammation associated with up-regulation of TNF-alpha and IL-1beta, such as allergen-induced asmatic responses; Homo sapiens [Monzon 2008]
- alternative splicing controls the cellular expression of enzymatically active hyaluronidase; Homo sapiens [Lokeshwar 2002]
- enzyme activity in serum from tumour-bearing mice, e.g. H460M or SA87 cell grafted mice, is increased, the level is corrsponding to the tumour mass, not in serum from CB193 cell grafted mice; Mus musculus [Maingonnat 2003]
- increased concentration of HYAL1-type enzyme correlates with tumour progression and is a marker for grade (G) 2 or 3 bladder cancer; Homo sapiens [Lokeshwar 2002]
- isozyme NNH2 is nontoxic, but indirectly potentiates the hemorrhagic activity of hemorrhagic complex-I; Naja naja [Girish 2005a]
- the enzyme indirectly potentiates the myotoxicity of VRV-PL-VIII, a phospholipolytic myotoxin, and also the hemorrhagic potency of a hemorrhagic complex-I; Naja naja [Girish 2004]
- the enzyme is a major allergen of bee venom which can induce serious, occasionally fatal, systemic IgE-mediated anaphylactic reactions in humans; Apis mellifera [Markovic-Housley 2000]
- this gene may play an important role in the development of lung and renal malignancies, the expression of hyaluronidase-1 or hyaluronidase-2 suppresses tumour growth in vivo but not in vitro, HYAL2 inhibits experimental lung metastases in nu/nu mice; Homo sapiens [Wang 2008]
- this gene may play an important role in the development of lung and renal malignancies, the expression of hyaluronidase-1 suppresses tumour growth in vivo but not in vitro; Homo sapiens [Wang 2008]
- hyaluronan + 2 H2O -> N-acetyl-beta-D-glucosamine + D-glucuronate + ?; Homo sapiens, Mus musculus, Bos taurus, Ovis aries, Streptococcus agalactiae, Streptococcus agalactiae GD201008-001 [de la Motte 2009, Berdiaki 2009, Kimura 2009, Barla 2009, Narayanan 2009, de Sa 2009, Liu 2013, Wang 2014, Goto 2014]
- hyaluronan + 2 H2O -> N-acetyl-beta-D-glucosamine + D-glucuronate + ? (highly specific substrate with 10fold higher activity compared to chondroitin 4-sulfate, chondroitin 6-sulfate, or dermatan); Crotalus durissus terrificus [Bordon 2012]
- hyaluronan + H2O -> ? (complete degradation, absolutely specific for); Homo sapiens [Lokeshwar 2002]
- hyaluronan + H2O -> ? (human platelets degrade the proinflammatory matrix hyaluronan through the activity of HYAL2 and platelet activation causes the immediate translocation of HYAL2 from a distinct population of alpha-granules to platelet surfaces where it exerts its catalytic activity); Homo sapiens [Albeiroti 2015]
- hyaluronan + H2O -> hyaluronan oligomers; Mus musculus, Bos taurus, Apis mellifera [Stern 2006]
- hyaluronan + H2O -> hyaluronan oligomers (human skin sections); Naja naja [Girish 2005a]
- hyaluronan + H2O -> hyaluronan oligomers (the enzyme is required for fertility facilitating the penetration of sperm through the cumulus mass in the ovum); Homo sapiens [Stern 2006]
- hyaluronan + H2O -> tetrasaccharides units of hyaluronan (absolutely specific for); Naja naja [Girish 2004]
- hyaluronate + H2O -> N-acetyl-beta-D-glucosamine + D-glucuronate + ?; Apis mellifera [Markovic-Housley 2000]
- hyaluronic acid + H2O -> ?; Canis lupus familiaris, Homo sapiens, Streptococcus dysgalactiae, Capra hircus, Bubalus sp., Cavia porcellus, Sus scrofa, Bos taurus, Apis mellifera [Hayashi 1978, Maingonnat 1998, Afify 1993, Sting 1990, Anand 1977, Meyer 1952, Salmen 2005, Karasova 2013]
- hyaluronic acid + H2O -> ? (endo-mucopolysaccharidase hydrolysing acid mucopolysaccharides from connective tissue and chondroitin-sulfate in cartilage); Nephrops norvegicus [Krishnapillai 1999]
- hyaluronic acid + H2O -> ? (important in hyaluronate catabolism in the vitreous); Homo sapiens [Schwartz 1996]
- hyaluronic acid + H2O -> ? (involved in inflammatory reactions, exists as inactive form activated by metal ions); Homo sapiens [Toida 1999]
- hyaluronic acid + H2O -> ? (spreading factor for dermonecrosis); Chrysaora quinquecirrha, Synanceia horrida, Chersonesometrus fulvipes [Long-Rowe 1994, Poh 1992, Ramanaiah 1990]
- hyaluronic acid + H2O -> ? (two isoforms necessary for penetration of extracellular vestments surrounding eggs prior fertilization); Mus musculus [Thaler 1995]
- hyaluronic acid-rich cumulus matrix + H2O -> ? (investment of oocyte during sperm invasion); Macaca sp. [Li 2002]

Substrates and products:
- among hyaluronidases Hyal-1 to Hyal-4, only rHuHyal-4 exhibits chondroitinase activity with both 6-S-chondroitin sulfate and 4-S-chondroitin sulfate as standard substrates; Homo sapiens [Jung 2010]
- chondroitin, chondroitin sulfate A, chondroitin sulfate B, chondroitin sulfate C, chondroitin sulfate D, heparin, and chitosan are no substrates; Hippasa partita [Nagaraju 2007]
- does not hydrolyze chondroitin sulfate B, heparin, or heparan sulfate; Loxosceles intermedia [da Silveira 2007]
- enzyme additionally catalyzes transglycosylation reactions of chondroitin sulfates. Barium salt of chondroitin sulfates enhances transglycosylation, the zinc salt of chondroitin sulfates inhibits transglycosylation; Bos taurus [Kakizaki 2011]
- hyaluronan is degraded by L-ascorbic acid, D-isoascorbic acid, and dehydroascorbic acid themselves, only slightly by L-gulonic-gamma-lactone, D-saccharic-1,4-lactone, and alpha-D-glucoheptonic-gamma-lactone; Bos taurus [Okorukwu 2003]
- minimum substrate for bovine testicular hyaluronidase is the hyaluronan hexasaccharide; Bos taurus [Kakizaki 2010]
- no activity with chondroitin 4-sulfate, chondroitin 6-sulfate, dermatan sulfate, chondroitin sulfates D and E, and heparin, no activity with 4-nitrophenyl-beta-glucuronide or 4-nitrophenyl-N-acetyl-beta-glucoaminide; Agkistrodon contortrix contortrix [Kudo 2001]
- no activity with chondroitin sulfates, heparin, and different chitosans; Naja naja [Girish 2005a]
- no activity with chondroitin sulfates, heparin, chitosan, 4-nitrophenyl-N-acetyl-beta-D-glucosaminide, or 4-nitrophenyl-beta-D-glucuronide; Naja naja [Girish 2004]
- no activity with dermatan sulfate and heparan sulfate; Loxosceles intermedia [Ferrer 2013]
- no substrate: chondroitin; Talaromyces purpureogenus [Bakke 2011]
- simulation of progress of product distribution from short oligosaccharides with the Monte Carlo method using the probalistic model; Bos taurus [Nakatani 2002]
- the enzyme depolymerizes various chondroitin sulfate isoforms to a similar extent, suggesting broad substrate specificity; Mus musculus [Kaneiwa 2012]
- the enzyme strongly prefers D-glucuronic acid-(2-O-sulfate)-GalNAc(6-O-sulfate)-containing sequences typical in chondroitin sulfate D; Homo sapiens [Kaneiwa 2012]
- the jaagsiekte sheep retrovirus receptor Hyal2 interacts specifically with the virus particles of the amphotropic murine leukemia virus-pseudotype vectors/JSRV-pseudotype vector envelope protein, binding kinetics, the binding inhibits virus entry into cells, overview; jaagsiekte sheep retrovirus [Vigdorovich 2005]
- the splice variant is enzymatically inactive; Homo sapiens [Lokeshwar 2002]
- 4-S-chondroitin sulfate + H2O -> ?; Apis mellifera, synthetic construct, Homo sapiens [Reitinger 2008, Jung 2010]
- 6-S-chondroitin sulfate + H2O -> ?; Homo sapiens [Jung 2010]
- 6-S-chondroitin sulfate + H2O -> ? (the enzyme is capable of degrading CS-C at a rate of around 40% compared to its hyaluronidase activity); synthetic construct [Reitinger 2008]
- 6-S-chondroitin sulfate + H2O -> ? (the enzyme is capable of degrading chondroitin sulfate C at a rate of around 40% compared to its hyaluronidase activity); Apis mellifera [Reitinger 2008]
- chitin + H2O -> ?; Bos taurus [Jin 2014]
- chitin + H2O -> ? (12 h incubation); Nephrops norvegicus [Krishnapillai 1999]
- chondroitin + H2O -> ?; Bos taurus, Ovis aries [Kobayashi 2006, Chen 2008]
- chondroitin + H2O => GlcAbeta(1-3)GalNAcbeta(1-4)GlcAbeta(1-3)GalNAc + ? (product: main product); Caenorhabditis elegans, Caenorhabditis elegans N2 [Kaneiwa 2008]
- chondroitin 4-sulfate + H2O -> ?; Bos taurus, Crotalus durissus terrificus [Chen 2008, Bordon 2012]
- chondroitin 4-sulfate + H2O -> ? (28% activity compared to sodium hyaluronate); Bos grunniens [Li 2014]
- chondroitin 6-sulfate + H2O -> ?; Bos taurus, Crotalus durissus terrificus [Chen 2008, Bordon 2012]
- chondroitin 6-sulfate + H2O -> ? (19% activity compared to sodium hyaluronate); Bos grunniens [Li 2014]
- chondroitin B sulfate + H2O -> ? (very little hydrolase activity towards chondroitin sulfate B (dermatan sulfate)); Apis mellifera [Reitinger 2008]
- chondroitin sulfate + H2O -> ?; Bos taurus, Ovis aries, Caenorhabditis elegans, Caenorhabditis elegans N2, Culex quinquefasciatus, Ctenocephalides felis, Phlebotomus papatasi, Eusimulium latipes, Chrysops viduatus, Simulium ornatum, Culicoides kibunensis, Homo sapiens, Loxosceles intermedia [Kobayashi 2006, Kaneiwa 2008, Volfova 2008, Goto 2014, Ferrer 2013, Jin 2014]
- chondroitin sulfate A + H2O -> ?; Apis mellifera, Mus musculus [Reitinger 2008, Kaneiwa 2012]
- chondroitin sulfate A + H2O -> ? (poor substrate); Homo sapiens [Kaneiwa 2012]
- chondroitin sulfate A + H2O -> oligosaccharides + ?; Loxosceles intermedia, Bos taurus [da Silveira 2007, Iwanaga 2010]
- chondroitin sulfate A + H2O -> oligosaccharides + ? (acting at the same rate as with hyaluronic acid); Bos taurus [Meyer 1952]
- chondroitin sulfate A + H2O -> oligosaccharides + ? (production of even-numbered oligosaccharides only produced by lysosomal hyaluronidase); Canis lupus familiaris [Hayashi 1978]
- chondroitin sulfate B + H2O -> ? (very little hydrolase activity); Apis mellifera, synthetic construct [Reitinger 2008]
- chondroitin sulfate C + H2O -> ?; Apis mellifera, Mus musculus, Homo sapiens [Reitinger 2008, Kaneiwa 2012]
- chondroitin sulfate C + H2O -> ? (acting at the same rate as with hyaluronic acid); Bos taurus [Meyer 1952]
- chondroitin sulfate D + H2O -> ?; Mus musculus, Homo sapiens [Kaneiwa 2012]
- chondroitin sulfate-rich proteoglycan + H2O -> ? (from bovine nasal cartilage); Bothrops asper, Protobothrops flavoviridis, Crotalus atrox, Daboia russelii, Protobothrops mucrosquamatus, Gloydius blomhoffii, Naja naja, Echis carinatus, Naja melanoleuca, Naja kaouthia, Naja sputatrix, Vipera elegans, Echis pyramidum leakeyi, Echis carinatus sochureki, Protobothrops elegans [Girish 2002]
- Collagen + H2O -> ?; Mus musculus [Rahmanian 2002]
- dermatan + H2O -> ?; Crotalus durissus terrificus [Bordon 2012]
- dermatan + H2O -> ? (7% activity compared to sodium hyaluronate); Bos grunniens [Li 2014]
- hyaluronan + 2 H2O -> N-acetyl-beta-D-glucosamine + D-glucuronate + ?; Homo sapiens, Bos taurus, Ovis aries, Mus musculus, Apis mellifera, Sus scrofa, Rattus norvegicus [Chao 2007, Christopoulos 2006, Spickenreither 2006, Kobayashi 2006, Hofinger 2007, Hemming 2008, Vigdorovich 2007, Deschrevel 2008a, Reitinger 2008, Cibulkova 2007, Ormiston 2010, Kim 2009, Nykopp 2009, Murata 2010, Wang 2009, Belem-Goncalves 2010, Reitinger 2009, Duterme 2009, Iwanaga 2010, Lenormand 2009, Ruegheimer 2009, Srivastav 2010]
- hyaluronan + 2 H2O -> N-acetyl-beta-D-glucosamine + D-glucuronate + ? (absolute specificity for hyaluronan); Hippasa partita [Nagaraju 2007]
- hyaluronan + 2 H2O -> N-acetyl-beta-D-glucosamine + D-glucuronate + ? (from Streptococcus zooepidemicus); Homo sapiens [Toida 1999]
- hyaluronan + 2 H2O -> N-acetyl-beta-D-glucosamine + D-glucuronate + ? (from Streptococcus zooepidemicus, degradation); Homo sapiens, Bos taurus, Oryctolagus cuniculus [Takahashi 2003, Okorukwu 2003]
- hyaluronan + H2O -> ?; Mus musculus, Homo sapiens, Mesobuthus martensii, Bos taurus, Culex quinquefasciatus, Ctenocephalides felis, Phlebotomus papatasi, Eusimulium latipes, Chrysops viduatus, Simulium ornatum, Culicoides kibunensis, Potamotrygon motoro, Synanceia verrucosa, Bothrops atrox [Rahmanian 2002, Lokeshwar 2002, Monzon 2008, Zhang 2009, Feng 2008, Sharma 2009, Bralley 2008, Volfova 2008, Magalhaes 2008, Madokoro 2011, Fang 2015, Vivas-Ruiz 2019, Albeiroti 2015]
- hyaluronan + H2O -> ? (HPLC and MS analyses of the products reveal the existance of oligosaccharides which are not produced under hydrolysis conditions, but during transglycosylation by the enzyme, suggesting that a novel enzyme is present as a contaminant in commercial BTH, which acts as an N-deacetylase of N-acetylglucosamine at the reducing terminal of hyaluronan oligosaccharides); Bos taurus [Chen 2008]
- hyaluronan + H2O -> ? (a fluorescent substrate (FRET-HA) to quantitatively assess hyaluronidase activity is developed. Hyaluronan (HA)is dual labeled with fluorescein amine and rhodamine B amine. The fluorescein amine fluorescence signal is significantly quenched and the rhodamine B amine signal is significantly enhanced due to fluorescence resonance energy transfer (FRET). In the presence of bovine testes hyaluronidase, cleavage of HA disrupts FRET, resulting in a loss of the fluorescein amine quenching that is dependent on both enzyme concentration and time. Increase in the fluorescein amine signal can be conveniently monitored in both noncontinuous and continuous fashions); Bos taurus [Zhang 2008]
- hyaluronan + H2O -> ? (complete degradation, absolutely specific for); Xenopus laevis [Reitinger 2001]
- hyaluronan + H2O -> ? (hyaluronan deposition and turnover is even more abundant and more rapid in malignant tissues. The proportion of low molecular weight (LMW) fragments of HA is greater in tumors and tumor patients than in the normal); Homo sapiens [Stern 2008]

References:
[Hayashi 1978] Hayashi, S. Study on the degradation of glycosaminoglycans by canine liver lysosomal enzymes. II. The contributions of hyaluronidase, beta-glucuronidase, sulfatase, and beta-N-acetylhexosaminidase in the case of chondroitin 4-sulfate (1978), J. Biochem., 83, 149-157.
[Toida 1999] Toida, T.; Ogita, Y.; Suzuki, A.; Toyoda, H.; Imanari, T. Inhibition of hyaluronidase by fully O-sulfonated glycosaminoglycans (1999), Arch. Biochem. Biophys., 370, 176-182.
[Krishnapillai 1999] Krishnapillai, A.M.; Taylor, K.D.A.; Morris, A.E.J.; Quantick, P.C. Characterisation of Norway lobster (Nephrops norvegicus) hyaluronidase and comparison with sheep and bovine testicular hyaluronidase (1999), Food Chem., 65, 515-521.
[Maingonnat 1998] Maingonnat, C.; Victor, R.; Bertrand, P.; Courel, M.N.; Maunoury, R.; Delpech, B. Activation and inhibition of human cancer cell hyaluronidase by proteins (1998), Anal. Biochem., 268, 30-34.
[Schwartz 1996] Schwartz, D.M.; Shuster, S.; Jumper, M.D.; Chang, A.; Stern, R. Human vitreous hyaluronidase: isolation and characterization (1996), Curr. Eye Res., 15, 1156-1162.
[Thaler 1995] Thaler, C.D.; Cardullo, R.A. Biochemical characterization of a glycosylphosphatidyl-inositol-linked hyaluronidase on mouse sperm (1995), Biochemistry, 34, 7788-7795.
[Long-Rowe 1994] Long-Rowe, K.O.; Burnett, J.W. Characteristics of hyaluronidase and hemolytic activity in fishing tentacle nematocyst venom of Chrysaora quinquecirrha (1994), Toxicon, 32, 165-174.
[Afify 1993] Afify, A.M.; Stern, M.; Guntenhöner, M.; Stern, R. Purification and characterization of human serum hyaluronidase (1993), Arch. Biochem. Biophys., 305, 434-441.
[Poh 1992] Poh, C.H.; Yuen, R.; Chung, M.C.M.; Khoo, H.E. Purification and partial characterization of hyaluronidase from stonefish (Synanceja horrida) venom (1992), Comp. Biochem. Physiol. B, 101, 159-163.
[Sting 1990] Sting, R.; Schaufuss, P.; Blobel, H. Isolation and characterization of hyaluronidases from Streptococcus dysgalactiae, S. zooepidemicus and S. equi (1990), Zentralbl. Bakteriol., 272, 276-282.
[Ramanaiah 1990] Ramanaiah, M.; Parthasarathy, P.R.; Venkaiah, B. Isolation end characterization of hyaluronidase from scorpion (Heterometrus fulvipes) venom (1990), Biochem. Int., 20, 301-310.
[Anand 1977] Anand, S.R.; Kaur, S.P.; Chaudhry, P.S. Distribution of beta-N-acetylglucosaminidase, hyaluronoglucosaminidase and acrosin in buffalo and goat spermatozao (1977), Hoppe-Seyler's Z. Physiol. Chem., 358, 685-688.
[Meyer 1952] Meyer, K.; Rapport, M.M. Hyaluronidases (1952), Adv. Enzymol. Relat. Subj. Biochem., 13, 199-236.
[Takahashi 2003] Takahashi, T.; Ikegami-Kawai, M.; Okuda, R.; Suzuki, K. A fluorometric Morgan-Elson method for hyaluronidase activity (2003), Anal. Biochem., 322, 257-263.
[Kudo 2001] Kudo, K.; Tu, A.T. Characterization of hyaluronidase isolated from Agkistrodon contortrix contortrix (Southern Copperhead) venom (2001), Arch. Biochem. Biophys., 386, 154-162.
[Nakatani 2002] Nakatani, H. Monte Carlo simulation of hyaluronidase reaction involving hydrolysis, transglycosylation and condensation (2002), Biochem. J., 365, 701-705.
[Ling 2003] Ling, S.K.; Tanaka, T.; Kouno, I. Effects of iridoids on lipoxygenase and hyaluronidase activities and their activation by beta-glucosidase in the presence of amino acids (2003), Biol. Pharm. Bull., 26, 352-356.
[Maingonnat 2003] Maingonnat, C.; Courel, M.N.; Bertrand, P.; Vincent, J.C.; Sesboue, R.; Delpech, B. Hyaluronidase in sera of tumour-bearing nude mice (2003), Biomarkers, 8, 333-338.
[Reitinger 2001] Reitinger, S.; Müllegger, J.; Lepperdinger, G. Xenopus kidney hyaluronidase-1 (XKH1), a novel type of membrane-bound hyaluronidase, solely degrades hyaluronan at neutral pH (2001), FEBS Lett., 505, 213-216.
[Rahmanian 2002] Rahmanian, M.; Heldin, P. Testicular hyaluronidase induces tubular structures of endothelial cells grown in three-dimensional collagen gel through a CD44-mediated mechanism (2002), Int. J. Cancer, 97, 601-607.
[Li 2002] Li, M.W; Yudin, A.I.; Robertson, K.R.; Cherr, G.N.; Overstreet, J.W. Importance of glycosylation and disulfide bonds in hyaluronidase activity of macaque sperm surface PH-20 (2002), J. Androl., 23, 211-219.
[Lokeshwar 2002] Lokeshwar, V.B.; Schroeder, G.L.; Carey, R.I.; Soloway, M.S.; Iida, N. Regulation of hyaluronidase activity by alternative mRNA splicing (2002), J. Biol. Chem., 277, 33654-33663.
[Okorukwu 2003] Okorukwu, O.; Vercruysse, K.P. Effects of ascorbic acid and analogs on the activity of testicular hyaluronidase and hyaluronan lyase on hyaluronan (2003), J. Enzyme Inhib. Med. Chem., 18, 377-382.
[Girish 2002] Girish, K.S.; Jagadeesha, D.K.; Rajeev, K.B.; Kemparaju, K. Snake venom hyaluronidase: an evidence for isoforms and extracellular matrix degradation (2002), Mol. Cell. Biochem., 240, 105-110.
[Markovic-Housley 2000] Markovic-Housley, Z.; Miglierini, G.; Soldatova, L.; Rizkallah, P.J.; Muller, U.; Schirmer, T. Crystal structure of hyaluronidase, a major allergen of bee venom (2000), Structure, 8, 1025-1035.
[Girish 2005a] Girish, K.S.; Kemparaju, K. A low molecular weight isoform of hyaluronidase: purification from Indian cobra (Naja naja) venom and partial characterization (2005), Biochemistry (Moscow), 70, 708-712.
[Girish 2004] Girish, K.S.; Shashidharamurthy, R.; Nagaraju, S.; Gowda, T.V.; Kemparaju, K. Isolation and characterization of hyaluronidase a "spreading factor" from Indian cobra (Naja naja) venom (2004), Biochimie, 86, 193-202.
[Stern 2006] Stern, R.; Jedrzejas, M.J. Hyaluronidases: their genomics, structures, and mechanisms of action (2006), Chem. Rev., 106, 818-839.
[Ng 2005] Ng, H.C.; Ranganathan, S.; Chua, K.L.; Khoo, H.E. Cloning and molecular characterization of the first aquatic hyaluronidase, SFHYA1, from the venom of stonefish (Synanceja horrida) (2005), Gene, 346, 71-81.
[Vigdorovich 2005] Vigdorovich, V.; Strong, R.K.; Miller, A.D.; J. Virol. 79, 79-86 (2005) Expression and characterization of a soluble, active form of the jaagsiekte sheep retrovirus receptor, Hyal2
[Salmen 2005] Salmen, S.; Hoechstetter, J.; Kaesbauer, C.; Paper, D.H.; Bernhardt, G.; Buschauer, A. Sulphated oligosaccharides as inhibitors of hyaluronidases from bovine testis, bee venom and Streptococcus agalactiae (2005), Planta Med., 71, 727-732.
[Chao 2007] Chao, K.L.; Muthukumar, L.; Herzberg, O. Structure of human hyaluronidase-1, a hyaluronan hydrolyzing enzyme involved in tumor growth and angiogenesis (2007), Biochemistry, 46, 6911-6920.
[Christopoulos 2006] Christopoulos, T.A.; Papageorgakopoulou, N.; Theocharis, D.A.; Mastronikolis, N.S.; Papadas, T.A.; Vynios, D.H. Hyaluronidase and CD44 hyaluronan receptor expression in squamous cell laryngeal carcinoma (2006), Biochim. Biophys. Acta, 1760, 1039-1045.
[Spickenreither 2006] Spickenreither, M.; Braun, S.; Bernhardt, G.; Dove, S.; Buschauer, A. Novel 6-O-acylated vitamin C derivatives as hyaluronidase inhibitors with selectivity for bacterial lyases (2006), Bioorg. Med. Chem. Lett., 16, 5313-5316.
[Kobayashi 2006] Kobayashi, S.; Ohmae, M.; Ochiai, H.; Fujikawa, S. A hyaluronidase supercatalyst for the enzymatic polymerization to synthesize glycosaminoglycans (2006), Chemistry, 12, 5962-5971.
[Hofinger 2007] Hofinger, E.S.; Spickenreither, M.; Oschmann, J.; Bernhardt, G.; Rudolph, R.; Buschauer, A. Recombinant human hyaluronidase Hyal-1: insect cells versus Escherichia coli as expression system and identification of low molecular weight inhibitors (2007), Glycobiology, 17, 444-453.
[Hemming 2008] Hemming, R.; Martin, D.C.; Slominski, E.; Nagy, J.I.; Halayko, A.J.; Pind, S.; Triggs-Raine, B. Mouse Hyal3 encodes a 45-56 kDa glycoprotein whose overexpression increases hyaluronidase 1 activity in cultured cells (2008), Glycobiology, 18, 280-289.
[Vigdorovich 2007] Vigdorovich, V.; Miller, A.D.; Strong, R.K. Ability of hyaluronidase 2 to degrade extracellular hyaluronan is not required for its function as a receptor for Jaagsiekte sheep retrovirus (2007), J. Virol., 81, 3124-3129.
[Deschrevel 2008a] Deschrevel, B.; Lenormand, H.; Tranchepain, F.; Levasseur, N.; Asteriou, T.; Vincent, J.C. Hyaluronidase activity is modulated by complexing with various polyelectrolytes including hyaluronan (2008), Matrix Biol., 27, 242-253.
[Reitinger 2008] Reitinger, S.; Boroviak, T.; Laschober, G.T.; Fehrer, C.; Muellegger, J.; Lindner, H.; Lepperdinger, G. High-yield recombinant expression of the extremophile enzyme, bee hyaluronidase in Pichia pastoris (2008), Protein Expr. Purif., 57, 226-233.
[Cibulkova 2007] Cibulkova, E.; Manaskova, P.; Jonakova, V.; Ticha, M. Preliminary characterization of multiple hyaluronidase forms in boar reproductive tract (2007), Theriogenology, 68, 1047-1054.
[da Silveira 2007] da Silveira, R.B.; Chaim, O.M.; Mangili, O.C.; Gremski, W.; Dietrich, C.P.; Nader, H.B.; Veiga, S.S. Hyaluronidases in Loxosceles intermedia (Brown spider) venom are endo-beta-N-acetyl-D-hexosaminidases hydrolases (2007), Toxicon, 49, 758-768.
[Nagaraju 2007] Nagaraju, S.; Devaraja, S.; Kemparaju, K. Purification and properties of hyaluronidase from Hippasa partita (funnel web spider) venom gland extract (2007), Toxicon, 50, 383-393.
[Monzon 2008] Monzon, M.E.; Manzanares, D.; Schmid, N.; Casalino-Matsuda, S.M.; Forteza, R.M. Hyaluronidase expression and activity is regulated by pro-inflammatory cytokines in human airway epithelial cells (2008), Am. J. Respir. Cell Mol. Biol., 39, 289-295.
[Kaneiwa 2008] Kaneiwa, T.; Yamada, S.; Mizumoto, S.; Montano, A.M.; Mitani, S.; Sugahara, K. Identification of a novel chondroitin hydrolase in Caenorhabditis elegans (2008), J. Biol. Chem., 283, 14971-14979.
[Zhang 2009] Zhang, L.; Bharadwaj, A.G.; Casper, A.; Barkley, J.; Barycki, J.J.; Simpson, M.A. Hyaluronidase activity of human hyal1 requires active site acidic and tyrosine residues (2009), J. Biol. Chem., 284, 9433-9442.
[Wang 2008] Wang, F.; Grigorieva, E.V.; Li, J.; Senchenko, V.N.; Pavlova, T.V.; Anedchenko, E.A.; Kudryavtseva, A.V.; Tsimanis, A.; Angeloni, D.; Lerman, M.I.; Kashuba, V.I.; Klein, G.; Zabarovsky, E.R. HYAL1 and HYAL2 inhibit tumour growth in vivo but not in vitro (2008), PLoS ONE, 3, e3031.
[Zhang 2008] Zhang, L.S.; Mummert, M.E. Development of a fluorescent substrate to measure hyaluronidase activity (2008), Anal. Biochem., 379, 80-85.
[Feng 2008] Feng, L.; Gao, R.; Gopalakrishnakone, P. Isolation and characterization of a hyaluronidase from the venom of Chinese red scorpion Buthus martensi (2008), Comp. Biochem. Physiol. C, 148, 250-257.
[Chen 2008] Chen, F.; Kakizaki, I.; Yamaguchi, M.; Kojima, K.; Takagaki, K.; Endo, M. Novel products in hyaluronan digested by bovine testicular hyaluronidase (2008), Glycoconj. J., 26, 559-566.
[Sharma 2009] Sharma, R.; Mahadeswaraswamy, Y.H.; Harish Kumar, K.; Devaraja, S.; Kemparaju, K.; Vishwanath, B.S.; Girish, K.S. Effect of anticoagulants on the plasma hyaluronidase activities (2009), J. Clin. Lab. Anal., 23, 29-33.
[Bralley 2008] Bralley, E.; Greenspan, P.; Hargrove, J.L.; Hartle, D.K. Inhibition of hyaluronidase activity by select sorghum brans (2008), J. Med. Food, 11, 307-312.
[Volfova 2008] Volfova, V.; Hostomska, J.; Cerny, M.; Votypka, J.; Volf, P. Hyaluronidase of bloodsucking insects and its enhancing effect on leishmania infection in mice (2008), PLoS Negl. Trop. Dis., 2, e294.
[Stern 2008] Stern, R. Hyaluronidases in cancer biology (2008), Semin. Cancer Biol., 18, 275-280.
[Magalhaes 2008] Magalhaes, M.R.; da Silva, N.J.; Ulhoa, C.J. A hyaluronidase from Potamotrygon motoro (freshwater stingrays) venom: isolation and characterization (2008), Toxicon, 51, 1060-1067.
[de la Motte 2009] de la Motte, C.; Nigro, J.; Vasanji, A.; Rho, H.; Kessler, S.; Bandyopadhyay, S.; Danese, S.; Fiocchi, C.; Stern, R. Platelet-derived hyaluronidase 2 cleaves hyaluronan into fragments that trigger monocyte-mediated production of proinflammatory cytokines (2009), Am. J. Pathol., 174, 2254-2264.
[Ormiston 2010] Ormiston, M.L.; Slaughter, G.R.; Deng, Y.; Stewart, D.J.; Courtman, D.W. The enzymatic degradation of hyaluronan is associated with disease progression in experimental pulmonary hypertension (2010), Am. J. Physiol. Lung Cell Mol. Physiol., 298, L148-L157.
[Kim 2009] Kim, J.W.; Kim, J.H.; Chung, S.J.; Chung, B.H. An operationally simple colorimetric assay of hyaluronidase activity using cationic gold nanoparticles (2009), Analyst, 134, 1291-1293.
[Berdiaki 2009] Berdiaki, A.; Nikitovic, D.; Tsatsakis, A.; Katonis, P.; Karamanos, N.K.; Tzanakakis, G.N. bFGF induces changes in hyaluronan synthase and hyaluronidase isoform expression and modulates the migration capacity of fibrosarcoma cells (2009), Biochim. Biophys. Acta, 1790, 1258-1265.
[Kimura 2009] Kimura, M.; Kim, E.; Kang, W.; Yamashita, M.; Saigo, M.; Yamazaki, T.; Nakanishi, T.; Kashiwabara, S.; Baba, T. Functional roles of mouse sperm hyaluronidases, HYAL5 and SPAM1, in fertilization (2009), Biol. Reprod., 81, 939-947.
[Barla 2009] Barla, F.; Higashijima, H.; Funai, S.; Sugimoto, K.; Harada, N.; Yamaji, R.; Fujita, T.; Nakano, Y.; Inui, H. Inhibitive effects of alkyl gallates on hyaluronidase and collagenase (2009), Biosci. Biotechnol. Biochem., 73, 2335-2337.
[Nykopp 2009] Nykopp, T.; Rilla, K.; Sironen, R.; Tammi, M.; Tammi, R.; Hämäläinen, K.; Heikkinen, A.; Komulainen, M.; Kosma, V.; Anttila, M. Expression of hyaluronan synthases (HAS1-3) and hyaluronidases (HYAL1-2) in serous ovarian carcinomas: Inverse correlation between HYAL1 and hyaluronan content (2009), BMC Cancer, 9, 143.
[Murata 2010] Murata, T.; Watahiki, M.; Tanaka, Y.; Miyase, T.; Yoshizaki, F. Hyaluronidase inhibitors from Takuran, Lycopus lucidus (2010), Chem. Pharm. Bull., 58, 394-397.
[Wang 2009] Wang, X.Y.; Tan, J.X.; Vasse, M.; Delpech, B.; Ren, G.S. Comparison of hyaluronidase expression, invasiveness and tubule formation promotion in ER (-) and ER (+) breast cancer cell lines in vitro (2009), Chin. Med. Sci., 122, 1300-1304.
[Belem-Goncalves 2010] Belem-Goncalves, S.; Matar, G.; Tsan, P.; Lafont, D.; Boullanger, P.; Salim, V.M.; Alves, T.L.; Lancelin, J.M.; Besson, F. Hyaluronidase binds differently DPPC, DPPS or GlcNAc-bearing glycolipid biomimetic monolayers (2010), Colloids Surf. B Biointerfaces, 75, 466-471.
[Narayanan 2009] Narayanan, R.; Kuppermann, B.D. Hyaluronidase for pharmacologic vitreolysis (2009), Dev. Ophthalmol., 44, 20-25.
[Reitinger 2009] Reitinger, S.; Muellegger, J.; Greiderer, B.; Nielsen, J.E.; Lepperdinger, G. Designed human serum hyaluronidase 1 variant, HYAL1DeltaL, exhibits activity up to pH 5.9 (2009), J. Biol. Chem., 284, 19173-19177.
[Duterme 2009] Duterme, C.; Mertens-Strijthagen, J.; Tammi, M.; Flamion, B. Two novel functions of hyaluronidase-2 (Hyal2) are formation of the glycocalyx and control of CD44-ERM interactions (2009), J. Biol. Chem., 284, 33495-33508.
[Iwanaga 2010] Iwanaga, A.; Kusano, G.; Warashina, T.; Miyase, T. Hyaluronidase inhibitors from "Cimicifugae Rhizoma" (a mixture of the rhizomes of Cimicifuga dahurica and C. heracleifolia) (2010), J. Nat. Prod., 73, 573-578.
[Lenormand 2009] Lenormand, H.; Tranchepain, F.; Deschrevel, B.; Vincent, J.C. The hyaluronan-protein complexes at low ionic strength: how the hyaluronidase activity is controlled by the bovine serum albumin (2009), Matrix Biol., 28, 365-372.
[Ruegheimer 2009] Ruegheimer, L.; Olerud, J.; Johnsson, C.; Takahashi, T.; Shimizu, K.; Hansell, P. Hyaluronan synthases and hyaluronidases in the kidney during changes in hydration status (2009), Matrix Biol., 28, 390-395.
[Srivastav 2010] Srivastav, A.; Chandra, A.; Singh, M.; Jamal, F.; Rastogi, P.; Rajendran, S.M.; Bansode, F.W.; Lakshmi, V. Inhibition of hyaluronidase activity of human and rat spermatozoa in vitro and antispermatogenic activity in rats in vivo by Terminalia chebula, a flavonoid rich plant (2010), Reprod. Toxicol., 29, 214-224.
[de Sa 2009] de Sa, V.; Canavez, F.; Silva, I.; Srougi, M.; Leite, K. Isoforms of hyaluronidases can be a predictor of a prostate cancer of good prognosis (2009), Urol. Oncol., 27, 377-381.
[Kakizaki 2011] Kakizaki, I.; Nukatsuka, I.; Takagaki, K.; Majima, M.; Iwafune, M.; Suto, S.; Endo, M. Effects of divalent cations on bovine testicular hyaluronidase catalyzed transglycosylation of chondroitin sulfates (2011), Biochem. Biophys. Res. Commun., 406, 239-244.
[Kakizaki 2010] Kakizaki, I.; Ibori, N.; Kojima, K.; Yamaguchi, M.; Endo, M. Mechanism for the hydrolysis of hyaluronan oligosaccharides by bovine testicular hyaluronidase (2010), FEBS J., 277, 1776-1786.
[Bakke 2011] Bakke, M.; Kamei, J.; Obata, A. Identification, characterization, and molecular cloning of a novel hyaluronidase, a member of glycosyl hydrolase family 16, from Penicillium spp. (2011), FEBS Lett., 585, 115-120.
[Jung 2010] Jung, Y.; Jung, M.Y.; Park, J.H.; Jung, G.C.; Hong, Y.S.; Yeom, C.H.; Lee, S. Production of human hyaluronidase in a plant-derived protein expression system: plant-based transient production of active human hyaluronidase (2010), Protein Expr. Purif., 74, 181-188.
[Madokoro 2011] Madokoro, M.; Ueda, A.; Kiriake, A.; Shiomi, K. Properties and cDNA cloning of a hyaluronidase from the stonefish Synanceia verrucosa venom (2011), Toxicon, 58, 285-292.
[Liu 2013] Liu, M.; Yin, H.; Dong, J.; Xiao, L.; Liu, G.; Qian, Z.; Miao, J. Inhibition and interaction with hyaluronidase by compounds from hop (Humulus lupulus L) flowers (2013), Asian J. Chem., 25, 10262-10266.
[Bordon 2012] Bordon, K.C.; Perino, M.G.; Giglio, J.R.; Arantes, E.C. Isolation, enzymatic characterization and antiedematogenic activity of the first reported rattlesnake hyaluronidase from Crotalus durissus terrificus venom (2012), Biochimie, 94, 2740-2748.
[Wang 2014] Wang, Z.; Guo, C.; Xu, Y.; Liu, G.; Lu, C.; Liu, Y. Two novel functions of hyaluronidase from Streptococcus agalactiae are enhanced intracellular survival and inhibition of proinflammatory cytokine expression (2014), Infect. Immun., 82, 2615-2625.
[Goto 2014] Goto, Y.; Niwa, Y.; Suzuki, T.; Dohmae, N.; Umezawa, K.; Simizu, S. C-mannosylation of human hyaluronidase 1: possible roles for secretion and enzymatic activity (2014), Int. J. Oncol., 45, 344-350.
[Kaneiwa 2012] Kaneiwa, T.; Miyazaki, A.; Kogawa, R.; Mizumoto, S.; Sugahara, K.; Yamada, S. Identification of amino acid residues required for the substrate specificity of human and mouse chondroitin sulfate hydrolase (conventional hyaluronidase-4) (2012), J. Biol. Chem., 287, 42119-42128.
[Li 2014] Li, R.; Yu, Q.; Han, L.; Rong, L.; Yang, M.; An, M. Isolation and enzymatic characterization of the first reported hyaluronidase from Yak (Bos grunniens) testis (2014), Korean J. Chem. Engin., 31, 2027-2034.
[Ferrer 2013] Ferrer, V.P.; de Mari, T.L.; Gremski, L.H.; Trevisan Silva, D.; da Silveira, R.B.; Gremski, W.; Chaim, O.M.; Senff-Ribeiro, A.; Nader, H.B.; Veiga, S.S. A novel hyaluronidase from brown spider (Loxosceles intermedia) venom (Dietrich's Hyaluronidase): from cloning to functional characterization (2013), PLoS Negl. Trop. Dis., 7, e2206.
[Jin 2014] Jin, P.; Kang, Z.; Zhang, N.; Du, G.; Chen, J. High-yield novel leech hyaluronidase to expedite the preparation of specific hyaluronan oligomers (2014), Sci. Rep., 4, 4471.
[Karasova 2013] Karasova, J.Z.; Pavlik, M.; Chladek, J.; Jun, D.; Kuca, K. Hyaluronidase: its effects on HI-6 dichloride and dimethanesulphonate pharmacokinetic profile in pigs (2013), Toxicol. Lett., 220, 167-171.
[Fang 2015] Fang, S.; Hays Putnam, A.M.; LaBarre, M.J. Kinetic investigation of recombinant human hyaluronidase PH20 on hyaluronic acid (2015), Anal. Biochem., 480, 74-81 .
[Vivas-Ruiz 2019] Vivas-Ruiz, D.E.; Gonzalez-Kozlova, E.E.; Delgadillo, J.; Palermo, P.M.; Sandoval, G.A.; Lazo, F.; Rodriguez, E.; Chavez-Olortegui, C.; Yarleque, A.; Sanchez, E.F. Biochemical and molecular characterization of the hyaluronidase from Bothrops atrox Peruvian snake venom (2019), Biochimie, 162, 33-45 .
[Albeiroti 2015] Albeiroti, S.; Ayasoufi, K.; Hill, D.; Shen, B.; De La Motte, C. Platelet hyaluronidase-2 An enzyme that translocates to the surface upon activation to function in extracellular matrix degradation (2015), Blood, 125, 1460-1469 .